Reaction: UDP (MNXM1102128) + solanidine 3-O-beta-D-glucopyranoside (MNXM1107942) + H(+) (MNXM1) = UDP-alpha-D-glucose (MNXM1364019) + solanidine (MNXM7774)
Mass and charge balanced.
Compounds:
- UDP (MNXM1102128; chebi:58223), C9H11N2O12P2, charge -3, SMILES O=C1C=CN([C@@H]2O[C@H](COP(=O)([O-])OP(=O)([O-])[O-])[C@@H](O)[C@H]2O)C(=O)N1
- solanidine 3-O-beta-D-glucopyranoside (MNXM1107942; chebi:166997), C33H54NO6, charge 1, SMILES C[C@H]1CC[C@@H]2[C@@H](C)[C@H]3[C@H](C[C@H]4[C@@H]5CC=C6C[C@@H](O[C@@H]7O[C@H](CO)[C@@H](O)[C@H](O)[C@H]7O)CC[C@]6(C)[C@H]5CC[C@]34C)[NH+]2C1
- H(+) (MNXM1; mnx:PROTON), H, charge 1, SMILES [H+]
- UDP-alpha-D-glucose (MNXM1364019; chebi:58885), C15H22N2O17P2, charge -2, SMILES O=C1C=CN([C@@H]2O[C@H](COP(=O)([O-])OP(=O)([O-])O[C@H]3O[C@H](CO)[C@@H](O)[C@H](O)[C@H]3O)[C@@H](O)[C@H]2O)C(=O)N1
- solanidine (MNXM7774; chebi:166996), C27H44NO, charge 1, SMILES C[C@H]1CC[C@@H]2[C@@H](C)[C@H]3[C@H](C[C@H]4[C@@H]5CC=C6C[C@@H](O)CC[C@]6(C)[C@H]5CC[C@]34C)[NH+]2C1

The same reaction in each source database:
- MetaCyc: UDP-alpha-D-glucose + solanidine => H+ + gamma-chaconine + UDP
- Rhea: solanidine + UDP-alpha-D-glucose = solanidine 3-O-beta-D-glucopyranoside + UDP + H(+)
- ModelSEED: Solanidine + UDP-GLUCOSE = UDP + beta-D-Glucopyranoside, (3beta)-solanid-5-en-3-yl
- ModelSEED: UDP-glucose + Solanidine = UDP + beta-D-Glucopyranoside, (3beta)-solanid-5-en-3-yl

Names: RXN-8882.c; RXN-8882.c.metaexp.CPD-12575
EC numbers: 2.4.1; 2.4.1.-
Source identifiers: MetaCyc RXN-8882, Rhea 66280, ModelSEED rxn25208, ModelSEED rxn37376
MetaNetX MNXR191933
